MNXR130325: reaction in the MetaNetX namespace

Reaction: acetyl-CoA + amikacin = N6'-Acetylamikacin + CoA
Not balanced or not checked.
Compounds:
- acetyl-CoA (MNXM1104266; chebi:57288), C23H34N7O17P3S, charge -4, SMILES CC(=O)SCCNC(=O)CCNC(=O)[C@H](O)C(C)(C)COP(=O)([O-])OP(=O)([O-])OC[C@H]1O[C@@H](N2C=NC3=C2N=CN=C3N)[C@H](O)[C@@H]1OP(=O)([O-])[O-]
- amikacin (MNXM94423; chebi:84739), C22H47N5O13, charge 4, SMILES [NH3+]CC[C@H](O)C(=O)N[C@@H]1C[C@H]([NH3+])[C@@H](O[C@H]2O[C@H](C[NH3+])[C@@H](O)[C@H](O)[C@H]2O)[C@H](O)[C@H]1O[C@H]1O[C@H](CO)[C@@H](O)[C@H]([NH3+])[C@H]1O
- N6'-Acetylamikacin (MNXM168635; sabiorkM:26281)
- CoA (MNXM727276; chebi:57287), C21H32N7O16P3S, charge -4, SMILES CC(C)(COP(=O)([O-])OP(=O)([O-])OC[C@H]1O[C@@H](N2C=NC3=C2N=CN=C3N)[C@H](O)[C@@H]1OP(=O)([O-])[O-])[C@@H](O)C(=O)NCCC(=O)NCCS
EC numbers: 2.3.1; 2.7.1

The same reaction in each source database:
- SABIO-RK 11227: Acetyl-CoA + Amikacin = Coenzyme A + N6'-Acetylamikacin
